A compound

[Properties]
  Formula: C28H48O3
  Exact mass: 432.3603
  Mol weight: 432.68

[Reactions]
  6-Oxocampestanol + Oxygen + NADPH <=> this compound + NADP+ + H2O (R07430, EC 1.14.13.-)
  this compound + Oxygen + Reduced acceptor <=> Teasterone + H2O + Acceptor (R07431, EC 1.14.-.-)

[Pathways]
  Brassinosteroid biosynthesis (map00905)
  Metabolic pathways (map01100)
  Biosynthesis of secondary metabolites (map01110)

[Classification]
  Lipids > ST  Sterol lipids > ST01 Sterols > ST0103 Ergosterols and C24-methyl derivatives
  Phytochemical compounds > Terpenoids > Steroids > Ergostane

Name of this compound: Cathasterone
KEGG compound C15790

[Cross-references]
  PubChem: 47205115
  LIPIDMAPS: LMST01030132
  KNApSAcK: C00007275
  NIKKAJI: J675.077J
